Organism: Homo sapiens

Regulation collected from pathway and interaction resources:
FOXP3 (Forkhead box protein P3) regulates transcription of [this gene product] [HTRIdb; PMID 20554955]

Intercellular roles and location: intracellular, transmembrane, transmembrane predicted

Target: CNPPD1
Identifier: Q9BV87
Protein name: Protein CNPPD1